glycyl-tRNA(Gly) + ergosterol = O-(ergostan-3beta-yl)-glycine + tRNA(Gly)
Rhea reaction RHEA:87179

Participants:
- glycyl-tRNA(Gly): GENERIC:9683; reactive part 3'-glycyladenylyl group (CHEBI:78522)
- ergosterol: CHEBI:16933; formula C28H44O, charge 0; SMILES CC(C)[C@@H](C)/C=C/[C@@H](C)[C@H]1CC[C@H]2C3=CC=C4C[C@@H](O)CC[C@]4(C)[C@H]3CC[C@]12C
- O-(ergostan-3beta-yl)-glycine [O-(ergostan-3beta-yl)-glycine(1+)]: CHEBI:747584; formula C30H48NO2, charge 1
- tRNA(Gly): GENERIC:9664; reactive part AMP 3'-end residue (CHEBI:78442)
Status: approved, chemically balanced.

Enzymes curated in Swiss-Prot (3 proteins, 3 organisms):
- Aspergillus fumigatus (strain ATCC MYA-4609 / CBS 101355 / FGSC A1100 / Af293) (Neosartorya fumigata): ergS, Ergosteryl-3beta-O-glycine synthase (Q4WB70; physiological direction left-to-right; experimental; PMID:35131263)
- Aspergillus oryzae (strain ATCC 42149 / RIB 40) (Yellow koji mold): ergS, Ergosteryl-3beta-O-glycine synthase (Q2U0A3; physiological direction left-to-right; experimental; PMID:35131263)
- Yarrowia lipolytica (strain CLIB 122 / E 150) (Yeast) (Candida lipolytica): ERGS, Ergosteryl-3beta-O-glycine synthase (Q6C7J3; physiological direction left-to-right; experimental; PMID:35131263)

Literature: PMID:35131263
